EC 2.7.1.230: amicoumacin kinase (BRENDA)

Protein in Bacillus pumilus: studied in [Hashimoto 2007]
Natural substrates and products in Bacillus pumilus: amicoumacin A + phosphate -> amicoumacin A 2-phosphate + H2O [Hashimoto 2007]
Function in Bacillus pumilus: physiological function (the antibacterial activity of amicoumacin A is a dramatically decreased by phosphorylation at the C-8 hydroxyl group) [Hashimoto 2007]

Protein in Bacillus pumilus MU313B: studied in [Hashimoto 2007]
Natural substrates and products in Bacillus pumilus MU313B: amicoumacin A + phosphate -> amicoumacin A 2-phosphate + H2O [Hashimoto 2007]

References:
[Hashimoto 2007] Hashimoto, M.; Taguchi, T.; Nishida, S.; Ueno, K.; Koizumi, K.; Aburada, M.; Ichinose, K. Isolation of 8-phosphate ester derivatives of amicoumacins structure-activity relationship of hydroxy amino acid moiety (2007), J. Antibiot., 60, 752-756 .